Reaction: Ceramide (MNXM1105911) + H2O (WATER) = sphinganine (MNXM733692)
Not balanced or not checked.
Compounds:
- Ceramide (MNXM1105911; seedM:cpd00167), C19H36NO3*, charge 0, SMILES [*]C(=O)N[C@@H](CO)[C@H](O)/C=C/CCCCCCCCCCCCC
- H2O (WATER; mnx:WATER), H2O, charge 0, SMILES [H]O[H]
- sphinganine (MNXM733692; chebi:57817), C18H40NO2, charge 1, SMILES CCCCCCCCCCCCCCC[C@@H](O)[C@@H]([NH3+])CO

The same reaction in each source database:
- ModelSEED: H2O + Ceramide = Sphinganine

Names: Alkaline ceramidase YDC1; YDC1_1

Source identifiers: ModelSEED rxn13174
MetaNetX MNXR137405
